Methoprene
Trichoplusia ni, Comparative Toxicogenomics Database, MeSH D008726

Methoprene results in increased activity of protein:
- JHE (PMID 15893999)
